Pathway figure: Convergence of the TGFB and collateral signaling pathways regulates transcription of the profibrotic PAI-1 and CTGF genes
Paper: TGF-β1–p53 cooperativity regulates a profibrotic genomic program in the kidney: molecular mechanisms and clinical implications. Craig E. Higgins, et al. FASEB J. 2019 Oct;33(10):10596-10606. PMC6766640, F3
Possible Homo sapiens genes, matched automatically to the figure's text: PATJ, AMOT, LATS1, LATS2, RASSF6, AREG, AFP, FGF1, ID2, AZIN2, MYC, CTNNB1, APC, SOX2

Caption: Convergence of the TGF-β and collateral signaling pathways regulates transcription of the profibrotic PAI-1 and CTGF genes. TGF-β1 activates a canonical network, leading to SMAD2 and 3-dependent PAI-1 expression. Collateral noncanonical pathway mobilization (i.e., Hippo) also contributes to profibrotic gene activation (CTGF, PAI-1) via YAP and TAZ interaction with receptor-activated SMAD2 and 3. KEGG database (–). CK, casein kinase; Gli1, glioma-associated oncogene homolog 1.
